Pathway figure: Differential expression of genes involved in indolic glucosinolate biosynthesis pathway in Bo257 (R_mock vs
Paper: Integrated Analysis of Transcriptome and Metabolome Reveals Differential Responses to Alternaria brassicicola Infection in Cabbage (Brassica oleracea var. capitata). Jinzhou Lei, et al. Genes (Basel). 2024 May;15(5). PMC11121261, F6

Caption: Differential expression of genes involved in indolic glucosinolate biosynthesis pathway in Bo257 (R_mock vs. R_Ab) and Bo190 (S_mock vs. S_Ab) after Ab infection. (A) The indolic glucosinolate biosynthesis pathway. IAOx: indole-3-acetaldoxime; ICA: indole-3-carboxylic acid; ICN: indole-3-carbonylnitrile; 4OH-ICN: 4-hydroxy-indole-3-carbonylnitrile; IAN: indole-3-acetonitrile; GSH: glutathione; Desulfo GSL: desulfoglucosinolate; I3G: indole-3-ylmethyl glucosinolate; 1HO-I3M: 1-hydroxy-indole-3-ylmethyl glucosinolate; 4HO-I3M: 4-hydroxy-indole-3-ylmethyl glucosinolate; 1MI3G: 1-methoxyindole-3-ylmethyl glucosinolate; 4MI3G: 4-methoxyindole-3-ylmethyl glucosinolate. Red X symbol indicates the loss of 4OH–ICN biosynthetic gene CYP82C2 and camalexin biosynthetic gene CYP71B15 (PAD3) in cabbage. (B) Expression profiles of genes involved in the indolic glucosinolate pathway. Values in the heatmap are shown as log2 fold changes. Grey box without value indicates no differential expression between the mock and Ab inoculation
